MNXR173917: sulfur oxygenase reductase

Reaction: 2 hydrogen sulfide (MNXM1366460) + 2 sulfite (MNXM726339) = 4 elemental sulfur (MNXM2820) + O2 (MNXM735438) + 4 H2O (WATER)
Not balanced or not checked.
EC numbers: 1.13.11.55 (sulfur oxygenase/reductase)

The same reaction in each source database:
- ModelSEED rxn17061 (sulfur oxygenase reductase; 1.13.11.55-RXN.c; SOR; sulfur oxygenase; sulfur oxygenase/reductase; sulfur:oxygen oxidoreductase (hydrogen-sulfide- and sulfite-forming)): 4 H2O + O2 + 4 Elemental-Sulfur = 4 H+ + 2 Sulfite + 2 H2S
